Type: protein
Organism: Homo sapiens

Curated causal relations that act on it:
UBE3A (Ubiquitin-protein ligase E3A) destabilizes [this protein] by ubiquitination.
  Evidence (PMID 30020076; Mus musculus): Ube3a regulates mTORC1 signaling by targeting p18, a subunit of the Ragulator. Ube3a ubiquinates p18, resulting in its proteasomal degradation, and Ube3a deficiency in the hippocampus of AS mice induces increased lysosomal localization of p18 and other members of the Ragulator-Rag complex, and increased mTORC1 activity

Regulated entity: LAMTOR1
Identifier: Q6IAA8
Protein name: Ragulator complex protein LAMTOR1